Automatic matches of the figure's words to Homo sapiens gene names (unchecked): MECP2, BDNF, NPAS4

Caption: Potential mechanism of activity-dependent transcriptional repression by MeCP2. Neuronal activity (induced in cultured neurons by KCl, kainic acid or bicuculline treatment) leads to membrane depolarization, causing Ca2+ to enter through synaptic NMDA receptors (NMDA-R) or membrane voltage-gated Ca2+ channels (VGCC). This Ca2+ influx triggers a signaling pathway (mechanism not elucidated) to phosphorylate MeCP2 at residue Threonine (T) 308. Phosphorylation at T308 blocks the interaction of MeCP2 with the NCoR/SMRT co-repressor complex, which is responsible for transcriptional repression in wild-type (WT) neurons. Lack of phosphorylation at this residue due to missense point mutations may contribute to Rett syndrome (RTT): some of the genes that are regulated via this mechanism include Npas4 and Bdnf, which are required for development of inhibitory synapses onto excitatory neurons, E/I balance, and activity-dependent plasticity of circuits. Inset (left, bottom): Bridge on the river Khwae Yai in Thailand, as depicted in the 1957 Academy Award-winning film 'The Bridge on the River Kwai'. The central bridge spans bear a striking resemblance to the structure of DNA, and remind us that MeCP2 can act as an activity-dependent 'bridge' between NCoR and chromatin.
Paper: MeCP2: Making sense of missense in Rett syndrome. Abhishek Banerjee, et al. Cell Res. 2013 Nov;23(11):1244-1246. PMC3817541, F1
Pathway figure: Mechanism of activity-dependent transcriptional repression by MeCP2
